MNXR118113: reaction in the MetaNetX namespace

Reaction: festuclavine = fumigaclavine B
Not balanced or not checked.

The same reaction in each source database:
- MetaCyc RXN-13479: festuclavine => fumigaclavine B
- ModelSEED rxn43074: Festuclavine = (2R,3S,4S,7R)-3-hydroxy-4,6-dimethyl-6,11-diazatetracyclo[7.6.1.02,7.012,16]hexadeca-1(16),9,12,14-tetraen-6-ium
